Reaction: [(1->6)-alpha-D-glucosyl](n+1) (MNXM1088788) + [(1->4)-alpha-D-glucosyl](n) (MNXM1088979) = [(1->6)-alpha-D-glucosyl](n) (MNXM1088789) + [(1->4)-alpha-D-glucosyl](n+1) (MNXM1088981)
Not balanced or not checked.
Compounds:
- [(1->6)-alpha-D-glucosyl](n+1) (MNXM1088788; rheaP:11144)
- [(1->4)-alpha-D-glucosyl](n) (MNXM1088979; rheaP:9584)
- [(1->6)-alpha-D-glucosyl](n) (MNXM1088789; rheaP:11145)
- [(1->4)-alpha-D-glucosyl](n+1) (MNXM1088981; rheaP:9587)

The same reaction in each source database:
- Rhea: [(1->6)-alpha-D-glucosyl](n+1) + [(1->4)-alpha-D-glucosyl](n) = [(1->6)-alpha-D-glucosyl](n) + [(1->4)-alpha-D-glucosyl](n+1)

Names: dextrin dextranase
EC numbers: 2.4.1.2 (dextrin dextranase)
Source identifiers: Rhea 14625
MetaNetX MNXR165677
